menI, 1,4-dihydroxy-2-naphthoyl-CoA hydrolase (Escherichia coli K-12)
============================================================

Lipid-related gene in the LIPID MAPS Proteome Database (LMP007618). Gene ID 946190. UniProt P77781.

Synonyms: ECK1683; JW1676; ydiI
Summary: Esterase activity of YdiI was discovered in a high-throughput screen of purified proteins . [More information is available at EcoCyc: G6912].
Function: Displays esterase activity toward palmitoyl-CoA and pNP- butyrate. {ECO:0000269 PubMed:15808744}.
Similarity: Belongs to the thioesterase PaaI family. {ECO:0000305}.
Subunit: Homodimer or homotetramer. {ECO:0000305}.
BioCyc pathways: 1,4-dihydroxy-2-naphthoate biosynthesis I; superpathway of chorismate metabolism; superpathway of demethylmenaquinol-8 biosynthesis; superpathway of menaquinol-8 biosynthesis I
GO function: 1,4-dihydroxy-2-naphthoyl-CoA thioesterase activity (IDA); hydrolase activity (IDA)
GO component: AOPmenaquinone biosynthetic process (IMP)
Domains: HotDog domain; PAAI_dom; Thioesterase superfamily